Biodecolorization and Biodegradation of Methyl Orange by Immobilized Pseudomonas aeruginosa Bacterium into SA/PVA Matrix Integrated with MOF UiO-66 Adsorbent
Biodecolorization and Biodegradation of Methyl Orange by Immobilized Pseudomonas aeruginosa Bacterium into SA/PVA Matrix Integrated with MOF UiO-66 Adsorbent. Sarazen Shalahuddin Akbar, et al. Biotechnol Rep (Amst). 2025 Dec;48(NA). PMC12684763, F10

Proposed MO biodegradation pathway by SA/PVA/UiO-66/PA beads
